Organism: Gallus gallus (Chicken)

Member: L-dopachrome tautomerase, gene DCT, UniProt O93505, EC 5.3.3.12
  L-dopachrome = 5,6-dihydroxyindole-2-carboxylate [RHEA:13041]
  Cofactors: Zn(2+)
  Location: Melanosome membrane; Single-pass type I membrane protein. Melanosome
Member: 5,6-dihydroxyindole-2-carboxylic acid oxidase, gene TYRP1, UniProt O57405, EC 1.14.18.-
  2 5,6-dihydroxyindole-2-carboxylate + O2 => 2 indole-5,6-quinone-2-carboxylate + 2 H2O [RHEA:68388]
  Cofactors: Cu(2+), Zn(2+)
  Location: Melanosome membrane; Single-pass type I membrane protein
  Evidence for the pathway: by similarity

Pathway: melanin biosynthesis (pigment biosynthesis) in Gallus gallus (Chicken).
